An enzyme

## Reaction
  geranyl diphosphate = (E)-beta-ocimene + diphosphate

## Reactions in KEGG
  Geranyl diphosphate <=> (E)-beta-Ocimene + Diphosphate (R09962)

## Substrates
  geranyl diphosphate

## Products
  (E)-beta-ocimene; diphosphate

The enzyme described above: (E)-beta-ocimene synthase
EC 4.2.3.106
Class: Lyases > Carbon-oxygen lyases > Acting on phosphates
Systematic name: geranyl-diphosphate diphosphate-lyase [(E)-beta-ocimene-forming]
Also called: beta-ocimene synthase; AtTPS03; ama0a23; LjEbetaOS; MtEBOS

## Comment
  Widely distributed in plants, which release beta-ocimene when attacked by herbivorous insects.

## Orthologs
  (E)-beta-ocimene synthase (TPS03, K19968): Arabidopsis TPS03

## History
  EC 4.2.3.106 created 2012

## References
  Faldt J et al. Functional identification of AtTPS03 as (E)-beta-ocimene synthase: a monoterpene synthase catalyzing jasmonate- and wound-induced volatile formation in Arabidopsis thaliana. Planta 216:745-51 (2003) PMID:12624761
  Dudareva N et al. (E)-beta-ocimene and myrcene synthase genes of floral scent biosynthesis in snapdragon: function and expression of three terpene synthase genes of a new terpene synthase subfamily. Plant Cell 15:1227-41 (2003) PMID:12724546
  Arimura G et al. Herbivore-induced defense response in a model legume. Two-spotted spider mites induce emission of (E)-beta-ocimene and transcript accumulation of (E)-beta-ocimene synthase in Lotus japonicus. Plant Physiol 135:1976-83 (2004) PMID:15310830
  Navia-Gine WG et al. Medicago truncatula (E)-beta-ocimene synthase is induced by insect herbivory with corresponding increases in emission of volatile ocimene. Plant Physiol Biochem 47:416-25 (2009) PMID:19249223
